Methylcobalamin (cpd12878) in ModelSEED biochemistry

formula C63H91CoN13O14P-, charge -1, mass 1344.0; SMILES CC1=C2[N]3[C@@H]4[C@H](CC(N)=O)[C@@]2(C)CCC(=O)NC[C@@H](C)OP(=O)([O-])O[C@H]2[C@@H](O)[C@H](O[C@@H]2CO)n2c[n+](c5cc(C)c(C)cc52)[Co-3]325([CH3])<-[N]3=C1[C@@H](CCC(N)=O)C(C)(C)C3=CC1=[N+]2C(=C(C)C2=[N+]5[C@]4(C)[C@@](C)(CC(N)=O)[C@@H]2CCC(N)=O)[C@@](C)(CC(N)=O)[C@@H]1CCC(N)=O; InChIKey JEWJRMKHSMTXPP-WZHZPDAFSA-L

Synonyms: CO-METHYLCOBALAMIN; Coalpha-[alpha-(5,6-dimethylbenzimidazolyl)]-Cobeta-methylcobamide; MeCbl; algobaz; cobamet; cobametin; mecobalamin; methyl cobalamine

KEGG C06453; MetaCyc CPD-9037; ChEBI 28115

Formed in:
- Vitamin B12 + 2-Hydroxypropylphosphonate <=> 3 H+ + Phosphonoacetaldehyde + Methylcobalamin (rxn06884, EC 2.1.1.-)
- H+ + Cbl + Vanillate <=> Protocatechuate + Methylcobalamin (rxn07483, EC 1.2.3.-)
- Aquacobalamin + 2-Hydroxypropylphosphonate => H2O + Phosphonoacetaldehyde + Methylcobalamin (rxn11649, EC 2.1.1.-)
- H2O [inside] + ATP [inside] + Methylcobalamin [outside] => ADP [inside] + Phosphate [inside] + H+ [inside] + Methylcobalamin [inside] (rxn18675, EC 3.6.3.33)
- S-Adenosyl-L-methionine + Cbl <=> S-Adenosyl-homocysteine + Methylcobalamin (rxn42513)
- L-Methionine + 5'-Deoxyadenosine + cob(III)alamin + 2-methyltetrahymanol => S-Adenosyl-L-methionine + Tetrahymanol + Methylcobalamin (rxn43353)
- L-Methionine + 5'-Deoxyadenosine + cob(III)alamin + 2-methyldiplopterol => S-Adenosyl-L-methionine + 22-Hopanol + Methylcobalamin (rxn45485)
Consumed in:
- S-Adenosyl-L-methionine + e- + Methylcobalamin + N-Adpt <=> L-Methionine + Vitamin B12r + 5'-Deoxyadenosine + N-Acetylphinothricin (rxn14047)
- S-Adenosyl-L-methionine + e- + Methylcobalamin + N-Acetyldemethylphosphinothricin tripeptide <=> L-Methionine + Vitamin B12r + 5'-Deoxyadenosine + N-Acetylbialaphos (rxn14352)
- S-Adenosyl-L-methionine + 2-Hydroxyethylphosphonate + e- + Methylcobalamin <=> L-Methionine + Vitamin B12r + 5'-Deoxyadenosine + 2-Hydroxypropylphosphonate (rxn14364)
- Methylcobalamin + N-acetyl-demethyl-PTT => H+ + Vitamin B12r + N-acetyl-PTT (rxn21150)
- 2-Hydroxyethylphosphonate + Methylcobalamin <=> H+ + Vitamin B12r + 2-Hydroxypropylphosphonate (rxn25301)
- S-Adenosyl-L-methionine + Methylcobalamin + 32,33,34,35-bacteriohopanetetrol <=> L-Methionine + 5'-Deoxyadenosine + cob(III)alamin + 2-methylbacteriohopane-32,33,34,35-tetrol (rxn48104)
- GSH + Methylcobalamin + apo-[alkylcobalamin reductase] <=> H+ + S-Methyl GSH + cob(I)alamin-[alkylcobalamin reductase] (rxn55404)
- S-Adenosyl-L-methionine + Methylcobalamin + 5'''-demethylclorobiocin <=> L-Methionine + 5'-Deoxyadenosine + Clorobiocin + cob(III)alamin (rxn60179)